Virtual Cell model, repository ChrisAlexNorman/SynaSim: Two_Clusters_200nm_channels_sim-7

cloned from 'Two Clusters Master' owned by user cnorman
cloned from 'Model 2 - two clusters' owned by user Mendonca_et_al_2022
cloned from 'Model 2 - two clusters' owned by user SnFr_project1
cloned from 'Nat_Comm_project' owned by user virtual_synapse
cloned from 'CaM_project_11' owned by user yuliatimka_1_001
cloned from 'CaM_project_7' owned by user Volynski_1_001
cloned from 'CaM_project_6' owned by user yuliatimka_1_001
cloned from 'PCD_004_Gauss_pump1' owned by user Volynski_1_001
cloned from 'PCD_003_NL_pump1' owned by user yuliatimka_1_001
cloned from 'PCD_003_NL_pump1' owned by user Volynski_1_001
cloned from 'PCD_001' owned by user Volynski
cloned from '!Test model 1' owned by user yuliatimka

Compartments: extracellular; cytosol; Membrane

Species
- CaNrCaNrCaCrCaCr [cytosol]: initial (5.41E-9 * CaM1_initial)
- CaEnB2 [cytosol]: initial 16.551
- CaNrCaNrCaCtCr [cytosol]: initial (5.63E-8 * CaM1_initial)
- ATPCa [cytosol]: initial 0.014
- CaEnB1 [cytosol]: initial 10.304
- EnB2 [cytosol]: initial 78.449
- NtNtCtCt [cytosol]: initial (0.996 * CaM1_initial)
- CaNtNrCtCt [cytosol]: initial (4.79E-4 * CaM1_initial)
- NtNtCaCtCr [cytosol]: initial (0.00322 * CaM1_initial)
- pump [Membrane]: initial (z < 0.415)
- NtNtCaCrCaCr [cytosol]: initial (3.09E-4 * CaM1_initial)
- ATP [cytosol]: initial 57.986
- Ca [cytosol]: initial 0.05
- CaNrCaNrCtCt [cytosol]: initial (1.74E-5 * CaM1_initial)
- CaNtNrCaCrCaCr [cytosol]: initial (1.49E-7 * CaM1_initial)
- CaNtNrCaCtCr [cytosol]: initial (1.55E-6 * CaM1_initial)
- EnB1 [cytosol]: initial 84.696
- Ca_extracellular [extracellular]: initial 0
- ntntctct [cytosol]: initial ((0.996 * (((x ^ 2.0) + (y ^ 2.0) + (z ^ 2.0)) >= 0.0841) * (z < 0.245) * mem1 * CaM2_initial) + (0.996 * (z >= 0.245) * mem2 * CaM2_initial))
- Cantnrctct [cytosol]: initial ((4.79E-4 * (((x ^ 2.0) + (y ^ 2.0) + (z ^ 2.0)) >= 0.0841) * (z < 0.245) * mem1 * CaM2_initial) + (4.79E-4 * (z >= 0.245) * mem2 * CaM2_initial))
- ntntCactcr [cytosol]: initial ((0.00322 * (((x ^ 2.0) + (y ^ 2.0) + (z ^ 2.0)) >= 0.0841) * (z < 0.245) * mem1 * CaM2_initial) + (0.00322 * (z >= 0.245) * mem2 * CaM2_initial))
- CanrCanrctct [cytosol]: initial ((1.74E-5 * (((x ^ 2.0) + (y ^ 2.0) + (z ^ 2.0)) >= 0.0841) * (z < 0.245) * mem1 * CaM2_initial) + (1.74E-5 * (z >= 0.245) * mem2 * CaM2_initial))
- CantnrCactcr [cytosol]: initial ((1.55E-6 * (((x ^ 2.0) + (y ^ 2.0) + (z ^ 2.0)) >= 0.0841) * (z < 0.245) * mem1 * CaM2_initial) + (1.55E-6 * (z >= 0.245) * mem2 * CaM2_initial))
- ntntCacrCacr [cytosol]: initial ((3.09E-4 * (((x ^ 2.0) + (y ^ 2.0) + (z ^ 2.0)) >= 0.0841) * (z < 0.245) * mem1 * CaM2_initial) + (3.09E-4 * (z >= 0.245) * mem2 * CaM2_initial))
- CanrCanrCactcr [cytosol]: initial ((5.63E-8 * (((x ^ 2.0) + (y ^ 2.0) + (z ^ 2.0)) >= 0.0841) * (z < 0.245) * mem1 * CaM2_initial) + (5.63E-8 * (z >= 0.245) * mem2 * CaM2_initial))
- CantnrCacrCacr [cytosol]: initial ((1.49E-7 * (((x ^ 2.0) + (y ^ 2.0) + (z ^ 2.0)) >= 0.0841) * (z < 0.245) * mem1 * CaM2_initial) + (1.49E-7 * (z >= 0.245) * mem2 * CaM2_initial))
- CanrCanrCacrCacr [cytosol]: initial ((5.41E-9 * (((x ^ 2.0) + (y ^ 2.0) + (z ^ 2.0)) >= 0.0841) * (z < 0.245) * mem1 * CaM2_initial) + (5.41E-9 * mem2 * CaM2_initial * (z >= 0.245)))
- CaChC1PQ1_Membrane [Membrane]: initial ((x >= (xC1PQ1 - (0.5 * dC1PQ1))) * (x <= (xC1PQ1 + (0.5 * dC1PQ1))) * (y >= (yC1PQ1 - (0.5 * dC1PQ1))) * (y <= (yC1PQ1 + (0.5 * dC1PQ1))) * (z >= 0.42))
- CaChC1PQ2_Membrane [Membrane]: initial ((x >= (xC1PQ2 - (0.5 * dC1PQ2))) * (x <= (xC1PQ2 + (0.5 * dC1PQ2))) * (y >= (yC1PQ2 - (0.5 * dC1PQ2))) * (y <= (yC1PQ2 + (0.5 * dC1PQ2))) * (z >= 0.42))
- CaChC1PQ3_Membrane [Membrane]: initial ((x >= (xC1PQ3 - (0.5 * dC1PQ3))) * (x <= (xC1PQ3 + (0.5 * dC1PQ3))) * (y >= (yC1PQ3 - (0.5 * dC1PQ3))) * (y <= (yC1PQ3 + (0.5 * dC1PQ3))) * (z >= 0.42))
- CaChC1PQ4_Membrane [Membrane]: initial ((x >= (xC1PQ4 - (0.5 * dC1PQ4))) * (x <= (xC1PQ4 + (0.5 * dC1PQ4))) * (y >= (yC1PQ4 - (0.5 * dC1PQ4))) * (y <= (yC1PQ4 + (0.5 * dC1PQ4))) * (z >= 0.42))
- CaChC1PQ6_Membrane [Membrane]: initial ((x >= (xC1PQ6 - (0.5 * dC1PQ6))) * (x <= (xC1PQ6 + (0.5 * dC1PQ6))) * (y >= (yC1PQ6 - (0.5 * dC1PQ6))) * (y <= (yC1PQ6 + (0.5 * dC1PQ6))) * (z >= 0.42))
- CaChC1PQ5_Membrane [Membrane]: initial ((x >= (xC1PQ5 - (0.5 * dC1PQ5))) * (x <= (xC1PQ5 + (0.5 * dC1PQ5))) * (y >= (yC1PQ5 - (0.5 * dC1PQ5))) * (y <= (yC1PQ5 + (0.5 * dC1PQ5))) * (z >= 0.42))
- CaChC1PQ7_Membrane [Membrane]: initial ((x >= (xC1PQ7 - (0.5 * dC1PQ7))) * (x <= (xC1PQ7 + (0.5 * dC1PQ7))) * (y >= (yC1PQ7 - (0.5 * dC1PQ7))) * (y <= (yC1PQ7 + (0.5 * dC1PQ7))) * (z >= 0.42))
- CaChC1N1_Membrane [Membrane]: initial ((x >= (xC1N1 - (0.5 * dC1N1))) * (x <= (xC1N1 + (0.5 * dC1N1))) * (y >= (yC1N1 - (0.5 * dC1N1))) * (y <= (yC1N1 + (0.5 * dC1N1))) * (z >= 0.42))
- CaChC1N5_Membrane [Membrane]: initial ((x >= (xC1N5 - (0.5 * dC1N5))) * (x <= (xC1N5 + (0.5 * dC1N5))) * (y >= (yC1N5 - (0.5 * dC1N5))) * (y <= (yC1N5 + (0.5 * dC1N5))) * (z >= 0.42))
- CaChC1R1_Membrane [Membrane]: initial ((x >= (xC1R1 - (0.5 * dC1R1))) * (x <= (xC1R1 + (0.5 * dC1R1))) * (y >= (yC1R1 - (0.5 * dC1R1))) * (y <= (yC1R1 + (0.5 * dC1R1))) * (z >= 0.42))
- CaChC1N2_Membrane [Membrane]: initial ((x >= (xC1N2 - (0.5 * dC1N2))) * (x <= (xC1N2 + (0.5 * dC1N2))) * (y >= (yC1N2 - (0.5 * dC1N2))) * (y <= (yC1N2 + (0.5 * dC1N2))) * (z >= 0.42))
- CaChC1N8_Membrane [Membrane]: initial ((x >= (xC1N8 - (0.5 * dC1N8))) * (x <= (xC1N8 + (0.5 * dC1N8))) * (y >= (yC1N8 - (0.5 * dC1N8))) * (y <= (yC1N8 + (0.5 * dC1N8))) * (z >= 0.42))
- CaChC1N7_Membrane [Membrane]: initial ((x >= (xC1N7 - (0.5 * dC1N7))) * (x <= (xC1N7 + (0.5 * dC1N7))) * (y >= (yC1N7 - (0.5 * dC1N7))) * (y <= (yC1N7 + (0.5 * dC1N7))) * (z >= 0.42))
- CaChC1N4_Membrane [Membrane]: initial ((x >= (xC1N4 - (0.5 * dC1N4))) * (x <= (xC1N4 + (0.5 * dC1N4))) * (y >= (yC1N4 - (0.5 * dC1N4))) * (y <= (yC1N4 + (0.5 * dC1N4))) * (z >= 0.42))
- CaChC1N6_Membrane [Membrane]: initial ((x >= (xC1N6 - (0.5 * dC1N6))) * (x <= (xC1N6 + (0.5 * dC1N6))) * (y >= (yC1N6 - (0.5 * dC1N6))) * (y <= (yC1N6 + (0.5 * dC1N6))) * (z >= 0.42))
- CaChC1N3_Membrane [Membrane]: initial ((x >= (xC1N3 - (0.5 * dC1N3))) * (x <= (xC1N3 + (0.5 * dC1N3))) * (y >= (yC1N3 - (0.5 * dC1N3))) * (y <= (yC1N3 + (0.5 * dC1N3))) * (z >= 0.42))
- CaChC2N3_Membrane [Membrane]: initial ((x >= (xC2N3 - (0.5 * dC2N3))) * (x <= (xC2N3 + (0.5 * dC2N3))) * (y >= (yC2N3 - (0.5 * dC2N3))) * (y <= (yC2N3 + (0.5 * dC2N3))) * (z >= 0.42))
- CaChC2N1_Membrane [Membrane]: initial ((x >= (xC2N1 - (0.5 * dC2N1))) * (x <= (xC2N1 + (0.5 * dC2N1))) * (y >= (yC2N1 - (0.5 * dC2N1))) * (y <= (yC2N1 + (0.5 * dC2N1))) * (z >= 0.42))
- CaChC2N8_Membrane [Membrane]: initial ((x >= (xC2N8 - (0.5 * dC2N8))) * (x <= (xC2N8 + (0.5 * dC2N8))) * (y >= (yC2N8 - (0.5 * dC2N8))) * (y <= (yC2N8 + (0.5 * dC2N8))) * (z >= 0.42))
- CaChC2N7_Membrane [Membrane]: initial ((x >= (xC2N7 - (0.5 * dC2N7))) * (x <= (xC2N7 + (0.5 * dC2N7))) * (y >= (yC2N7 - (0.5 * dC2N7))) * (y <= (yC2N7 + (0.5 * dC2N7))) * (z >= 0.42))
- CaChC2N4_Membrane [Membrane]: initial ((x >= (xC2N4 - (0.5 * dC2N4))) * (x <= (xC2N4 + (0.5 * dC2N4))) * (y >= (yC2N4 - (0.5 * dC2N4))) * (y <= (yC2N4 + (0.5 * dC2N4))) * (z >= 0.42))
- CaChC2PQ7_Membrane [Membrane]: initial ((x >= (xC2PQ7 - (0.5 * dC2PQ7))) * (x <= (xC2PQ7 + (0.5 * dC2PQ7))) * (y >= (yC2PQ7 - (0.5 * dC2PQ7))) * (y <= (yC2PQ7 + (0.5 * dC2PQ7))) * (z >= 0.42))
- CaChC2N5_Membrane [Membrane]: initial ((x >= (xC2N5 - (0.5 * dC2N5))) * (x <= (xC2N5 + (0.5 * dC2N5))) * (y >= (yC2N5 - (0.5 * dC2N5))) * (y <= (yC2N5 + (0.5 * dC2N5))) * (z >= 0.42))
- CaChC2PQ5_Membrane [Membrane]: initial ((x >= (xC2PQ5 - (0.5 * dC2PQ5))) * (x <= (xC2PQ5 + (0.5 * dC2PQ5))) * (y >= (yC2PQ5 - (0.5 * dC2PQ5))) * (y <= (yC2PQ5 + (0.5 * dC2PQ5))) * (z >= 0.42))
- CaChC2N2_Membrane [Membrane]: initial ((x >= (xC2N2 - (0.5 * dC2N2))) * (x <= (xC2N2 + (0.5 * dC2N2))) * (y >= (yC2N2 - (0.5 * dC2N2))) * (y <= (yC2N2 + (0.5 * dC2N2))) * (z >= 0.42))
- CaChC2PQ2_Membrane [Membrane]: initial ((x >= (xC2PQ2 - (0.5 * dC2PQ2))) * (x <= (xC2PQ2 + (0.5 * dC2PQ2))) * (y >= (yC2PQ2 - (0.5 * dC2PQ2))) * (y <= (yC2PQ2 + (0.5 * dC2PQ2))) * (z >= 0.42))
- CaChC2PQ3_Membrane [Membrane]: initial ((x >= (xC2PQ3 - (0.5 * dC2PQ3))) * (x <= (xC2PQ3 + (0.5 * dC2PQ3))) * (y >= (yC2PQ3 - (0.5 * dC2PQ3))) * (y <= (yC2PQ3 + (0.5 * dC2PQ3))) * (z >= 0.42))
- CaChC2PQ1_Membrane [Membrane]: initial ((x >= (xC2PQ1 - (0.5 * dC2PQ1))) * (x <= (xC2PQ1 + (0.5 * dC2PQ1))) * (y >= (yC2PQ1 - (0.5 * dC2PQ1))) * (y <= (yC2PQ1 + (0.5 * dC2PQ1))) * (z >= 0.42))
- CaChC2PQ4_Membrane [Membrane]: initial ((x >= (xC2PQ4 - (0.5 * dC2PQ4))) * (x <= (xC2PQ4 + (0.5 * dC2PQ4))) * (y >= (yC2PQ4 - (0.5 * dC2PQ4))) * (y <= (yC2PQ4 + (0.5 * dC2PQ4))) * (z >= 0.42))
- CaChC2R1_Membrane [Membrane]: initial ((x >= (xC2R1 - (0.5 * dC2R1))) * (x <= (xC2R1 + (0.5 * dC2R1))) * (y >= (yC2R1 - (0.5 * dC2R1))) * (y <= (yC2R1 + (0.5 * dC2R1))) * (z >= 0.42))
- CaChC2PQ6_Membrane [Membrane]: initial ((x >= (xC2PQ6 - (0.5 * dC2PQ6))) * (x <= (xC2PQ6 + (0.5 * dC2PQ6))) * (y >= (yC2PQ6 - (0.5 * dC2PQ6))) * (y <= (yC2PQ6 + (0.5 * dC2PQ6))) * (z >= 0.42))
- CaChC2N6_Membrane [Membrane]: initial ((x >= (xC2N6 - (0.5 * dC2N6))) * (x <= (xC2N6 + (0.5 * dC2N6))) * (y >= (yC2N6 - (0.5 * dC2N6))) * (y <= (yC2N6 + (0.5 * dC2N6))) * (z >= 0.42))

Reactions
1. EnB2 reaction: EnB2 [cytosol] + Ca [cytosol] <=> CaEnB2 [cytosol]
   rate = (((Kf * EnB2) * Ca) - (Kr * CaEnB2))
   with Kf = 11 s-1.uM-1, Kr = 2.607 s-1
   in cytosol
2. (ddd): CaNtNrCaCtCr [cytosol] + Ca [cytosol] <=> CaNtNrCaCrCaCr [cytosol]
   rate = (((Kf * CaNtNrCaCtCr) * Ca) - (Kr * CaNtNrCaCrCaCr))
   with Kf = 25 s-1.uM-1, Kr = 13 s-1
   in cytosol
3. (aaa): NtNtCaCrCaCr [cytosol] + Ca [cytosol] <=> CaNtNrCaCrCaCr [cytosol]
   rate = (((Kf * NtNtCaCrCaCr) * Ca) - (Kr * CaNtNrCaCrCaCr))
   with Kf = 1540 s-1.uM-1, Kr = 160000 s-1
   in cytosol
4. (bb): CaNtNrCtCt [cytosol] + Ca [cytosol] <=> CaNrCaNrCtCt [cytosol]
   rate = (((Kf * CaNtNrCtCt) * Ca) - (Kr * CaNrCaNrCtCt))
   with Kf = 32000 s-1.uM-1, Kr = 44000 s-1
   in cytosol
5. (dd): NtNtCaCtCr [cytosol] + Ca [cytosol] <=> NtNtCaCrCaCr [cytosol]
   rate = (((Kf * NtNtCaCtCr) * Ca) - (Kr * NtNtCaCrCaCr))
   with Kf = 25 s-1.uM-1, Kr = 13 s-1
   in cytosol
6. (bbb): CaNtNrCaCtCr [cytosol] + Ca [cytosol] <=> CaNrCaNrCaCtCr [cytosol]
   rate = (((Kf * CaNtNrCaCtCr) * Ca) - (Kr * CaNrCaNrCaCtCr))
   with Kf = 32000 s-1.uM-1, Kr = 44000 s-1
   in cytosol
7. (dddd): Ca [cytosol] + CaNrCaNrCaCtCr [cytosol] <=> CaNrCaNrCaCrCaCr [cytosol]
   rate = (((Kf * Ca) * CaNrCaNrCaCtCr) - (Kr * CaNrCaNrCaCrCaCr))
   with Kf = 25 s-1.uM-1, Kr = 13 s-1
   in cytosol
8. (A): ntntctct [cytosol] + Ca [cytosol] <=> Cantnrctct [cytosol]
   rate = (((Kf * ntntctct) * Ca) - (Kr * Cantnrctct))
   with Kf = 1540 s-1.uM-1, Kr = 160000 s-1
   in cytosol
9. (cc): Ca [cytosol] + CaNtNrCtCt [cytosol] <=> CaNtNrCaCtCr [cytosol]
   rate = (((Kf * Ca) * CaNtNrCtCt) - (Kr * CaNtNrCaCtCr))
   with Kf = 168 s-1.uM-1, Kr = 2600 s-1
   in cytosol
10. (a): NtNtCtCt [cytosol] + Ca [cytosol] <=> CaNtNrCtCt [cytosol]
   rate = (((Kf * NtNtCtCt) * Ca) - (Kr * CaNtNrCtCt))
   with Kf = 1540 s-1.uM-1, Kr = 160000 s-1
   in cytosol
11. (C): ntntctct [cytosol] + Ca [cytosol] <=> ntntCactcr [cytosol]
   rate = (((Kf * ntntctct) * Ca) - (Kr * ntntCactcr))
   with Kf = 168 s-1.uM-1, Kr = 2600 s-1
   in cytosol
12. (CCC): CanrCanrctct [cytosol] + Ca [cytosol] <=> CanrCanrCactcr [cytosol]
   rate = (((Kf * CanrCanrctct) * Ca) - (Kr * CanrCanrCactcr))
   with Kf = 168 s-1.uM-1, Kr = 2600 s-1
   in cytosol
13. (BB): Ca [cytosol] + Cantnrctct [cytosol] <=> CanrCanrctct [cytosol]
   rate = (((Kf * Ca) * Cantnrctct) - (Kr * CanrCanrctct))
   with Kf = 32000 s-1.uM-1, Kr = 44000 s-1
   in cytosol
14. (CC): Ca [cytosol] + Cantnrctct [cytosol] <=> CantnrCactcr [cytosol]
   rate = (((Kf * Ca) * Cantnrctct) - (Kr * CantnrCactcr))
   with Kf = 168 s-1.uM-1, Kr = 2600 s-1
   in cytosol
15. (BBB): CantnrCactcr [cytosol] + Ca [cytosol] <=> CanrCanrCactcr [cytosol]
   rate = (((Kf * CantnrCactcr) * Ca) - (Kr * CanrCanrCactcr))
   with Kf = 32000 s-1.uM-1, Kr = 44000 s-1
   in cytosol
16. (DDD): CantnrCactcr [cytosol] + Ca [cytosol] <=> CantnrCacrCacr [cytosol]
   rate = (((Kf * CantnrCactcr) * Ca) - (Kr * CantnrCacrCacr))
   with Kf = 25 s-1.uM-1, Kr = 13 s-1
   in cytosol
17. (AAA): ntntCacrCacr [cytosol] + Ca [cytosol] <=> CantnrCacrCacr [cytosol]
   rate = (((Kf * ntntCacrCacr) * Ca) - (Kr * CantnrCacrCacr))
   with Kf = 1540 s-1.uM-1, Kr = 160000 s-1
   in cytosol
18. (BBBB): CantnrCacrCacr [cytosol] + Ca [cytosol] <=> CanrCanrCacrCacr [cytosol]
   rate = (((Kf * CantnrCacrCacr) * Ca) - (Kr * CanrCanrCacrCacr))
   with Kf = 32000 s-1.uM-1, Kr = 44000 s-1
   in cytosol
19. r2: ntntCacrCacr [cytosol] <=> NtNtCaCrCaCr [cytosol]
   rate = ((Kf * ntntCacrCacr) - (Kr * NtNtCaCrCaCr))
   with Kf = 1e+06 s-1, Kr = 0 s-1
   in cytosol
20. (ccc): Ca [cytosol] + CaNrCaNrCtCt [cytosol] <=> CaNrCaNrCaCtCr [cytosol]
   rate = (((Kf * Ca) * CaNrCaNrCtCt) - (Kr * CaNrCaNrCaCtCr))
   with Kf = 168 s-1.uM-1, Kr = 2600 s-1
   in cytosol
21. EnB1 reaction: EnB1 [cytosol] + Ca [cytosol] <=> CaEnB1 [cytosol]
   rate = (((Kf * EnB1) * Ca) - (Kr * CaEnB1))
   with Kf = 87 s-1.uM-1, Kr = 35.757 s-1
   in cytosol
22. (bbbb): Ca [cytosol] + CaNtNrCaCrCaCr [cytosol] <=> CaNrCaNrCaCrCaCr [cytosol]
   rate = (((Kf * Ca) * CaNtNrCaCrCaCr) - (Kr * CaNrCaNrCaCrCaCr))
   with Kf = 32000 s-1.uM-1, Kr = 44000 s-1
   in cytosol
23. (c): NtNtCtCt [cytosol] + Ca [cytosol] <=> NtNtCaCtCr [cytosol]
   rate = (((Kf * NtNtCtCt) * Ca) - (Kr * NtNtCaCtCr))
   with Kf = 168 s-1.uM-1, Kr = 2600 s-1
   in cytosol
24. (aa): NtNtCaCtCr [cytosol] + Ca [cytosol] <=> CaNtNrCaCtCr [cytosol]
   rate = (((Kf * NtNtCaCtCr) * Ca) - (Kr * CaNtNrCaCtCr))
   with Kf = 1540 s-1.uM-1, Kr = 160000 s-1
   in cytosol
25. (AA): ntntCactcr [cytosol] + Ca [cytosol] <=> CantnrCactcr [cytosol]
   rate = (((Kf * ntntCactcr) * Ca) - (Kr * CantnrCactcr))
   with Kf = 1540 s-1.uM-1, Kr = 160000 s-1
   in cytosol
26. (DD): ntntCactcr [cytosol] + Ca [cytosol] <=> ntntCacrCacr [cytosol]
   rate = (((Kf * ntntCactcr) * Ca) - (Kr * ntntCacrCacr))
   with Kf = 25 s-1.uM-1, Kr = 13 s-1
   in cytosol
27. r0: CanrCanrCacrCacr [cytosol] <=> CaNrCaNrCaCrCaCr [cytosol]
   rate = ((Kf * CanrCanrCacrCacr) - (Kr * CaNrCaNrCaCrCaCr))
   with Kf = 1e+06 s-1, Kr = 0 s-1
   in cytosol
28. r1: CantnrCacrCacr [cytosol] <=> CaNtNrCaCrCaCr [cytosol]
   rate = ((Kf * CantnrCacrCacr) - (Kr * CaNtNrCaCrCaCr))
   with Kf = 1e+06 s-1, Kr = 0 s-1
   in cytosol
29. Ca to ATP binding: Ca [cytosol] + ATP [cytosol] <=> ATPCa [cytosol]
   rate = (((Kf * Ca) * ATP) - (Kr * ATPCa))
   with Kf = 500 s-1.uM-1, Kr = 100000 s-1
   in cytosol
30. (DDDD): CanrCanrCactcr [cytosol] + Ca [cytosol] <=> CanrCanrCacrCacr [cytosol]
   rate = (((Kf * CanrCanrCactcr) * Ca) - (Kr * CanrCanrCacrCacr))
   with Kf = 25 s-1.uM-1, Kr = 13 s-1
   in cytosol
31. Membrane Extrusion pump: Ca_extracellular [extracellular] <=> Ca [cytosol]
   modifier: pump [Membrane] (raises the rate)
   rate = - (pump * beta * krem * (Ca - Ca_rest) / adjust)
   with Ca_rest = 0.05 uM
   in Membrane
32. Cluster1_PQ1: Ca_extracellular [extracellular] <=> Ca [cytosol]
   modifier: CaChC1PQ1_Membrane [Membrane]
   rate = CaChC1PQ1_Membrane * 0.0
   in Membrane
33. Cluster1_PQ2: Ca_extracellular [extracellular] <=> Ca [cytosol]
   modifier: CaChC1PQ2_Membrane [Membrane]
   rate = CaChC1PQ2_Membrane * 0.0
   in Membrane
34. Cluster1_PQ3: Ca_extracellular [extracellular] <=> Ca [cytosol]
   modifier: CaChC1PQ3_Membrane [Membrane]
   rate = CaChC1PQ3_Membrane * 0.0
   in Membrane
35. Cluster1_PQ4: Ca_extracellular [extracellular] <=> Ca [cytosol]
   modifier: CaChC1PQ4_Membrane [Membrane]
   rate = CaChC1PQ4_Membrane * 0.0
   in Membrane
36. Cluster1_PQ6: Ca_extracellular [extracellular] <=> Ca [cytosol]
   modifier: CaChC1PQ6_Membrane [Membrane]
   rate = CaChC1PQ6_Membrane * 0.0
   in Membrane
37. Cluster1_PQ5: Ca_extracellular [extracellular] <=> Ca [cytosol]
   modifier: CaChC1PQ5_Membrane [Membrane]
   rate = CaChC1PQ5_Membrane * ((640.0983182432599*t+-0.2903696214671197)*(t>=0.0005205937733938967)*(t<0.0006196622396967689)) + ((972.6244593265233*t+-0.49685302097305184)*(t>=0.0006302863982693245)*(t<0.0006622549575125438)) + ((805.5264779923396*t+-0.38571479241685)*(t>=0.0006648522736599722)*(t<0.0008536077694074214))
   in Membrane
38. Cluster1_PQ7: Ca_extracellular [extracellular] <=> Ca [cytosol]
   modifier: CaChC1PQ7_Membrane [Membrane]
   rate = CaChC1PQ7_Membrane * ((679.134373770586*t+-0.3043621465445155)*(t>=0.0006561743101850105)*(t<0.0009438034819363217))
   in Membrane
39. Cluster1_N1: Ca_extracellular [extracellular] <=> Ca [cytosol]
   modifier: CaChC1N1_Membrane [Membrane]
   rate = CaChC1N1_Membrane * ((-233.3231441329762*t+0.16012484395209836)*(t>=0.00045396123782028957)*(t<0.0005104255401273376)) + ((750.0997053519843*t+-0.34210549497206816)*(t>=0.0005108508475687118)*(t<0.0008681018578542921))
   in Membrane
40. Cluster1_N5: Ca_extracellular [extracellular] <=> Ca [cytosol]
   modifier: CaChC1N5_Membrane [Membrane]
   rate = CaChC1N5_Membrane * ((951.5876422324515*t+-0.4828129249824238)*(t>=0.0006651408568710386)*(t<0.0007437573031347968)) + ((592.9938155542013*t+-0.21291799631967173)*(t>=0.0007558002816151275)*(t<0.0009079074861551568))
   in Membrane
41. Cluster1_R1: Ca_extracellular [extracellular] <=> Ca [cytosol]
   modifier: CaChC1R1_Membrane [Membrane]
   rate = CaChC1R1_Membrane * ((451.6380260283272*t+-0.17149616074266716)*(t>=0.0004767160916751473)*(t<0.0011805748097011887))
   in Membrane
42. Cluster1_N2: Ca_extracellular [extracellular] <=> Ca [cytosol]
   modifier: CaChC1N2_Membrane [Membrane]
   rate = CaChC1N2_Membrane * ((822.2288921477985*t+-0.38792806873855534)*(t>=0.0005254846760403531)*(t<0.0007955757115860263))
   in Membrane
43. Cluster1_N8: Ca_extracellular [extracellular] <=> Ca [cytosol]
   modifier: CaChC1N8_Membrane [Membrane]
   rate = CaChC1N8_Membrane * 0.0
   in Membrane
44. Cluster1_N7: Ca_extracellular [extracellular] <=> Ca [cytosol]
   modifier: CaChC1N7_Membrane [Membrane]
   rate = CaChC1N7_Membrane * ((989.1486078864501*t+-0.5077965489857055)*(t>=0.0006626014759981852)*(t<0.0006662991144394726))
   in Membrane
45. Cluster1_N4: Ca_extracellular [extracellular] <=> Ca [cytosol]
   modifier: CaChC1N4_Membrane [Membrane]
   rate = CaChC1N4_Membrane * 0.0
   in Membrane
46. Cluster1_N6: Ca_extracellular [extracellular] <=> Ca [cytosol]
   modifier: CaChC1N6_Membrane [Membrane]
   rate = CaChC1N6_Membrane * ((908.9342085290551*t+-0.45284152039257336)*(t>=0.0005735530231968125)*(t<0.0007687263868563838))
   in Membrane
47. Cluster1_N3: Ca_extracellular [extracellular] <=> Ca [cytosol]
   modifier: CaChC1N3_Membrane [Membrane]
   rate = CaChC1N3_Membrane * ((975.8606255847893*t+-0.4987557641245677)*(t>=0.0006262954908530547)*(t<0.0006799887573789156))
   in Membrane
48. Cluster2_N3: Ca_extracellular [extracellular] <=> Ca [cytosol]
   modifier: CaChC2N3_Membrane [Membrane]
   rate = CaChC2N3_Membrane * 0.0
   in Membrane
49. Cluster2_N1: Ca_extracellular [extracellular] <=> Ca [cytosol]
   modifier: CaChC2N1_Membrane [Membrane]
   rate = CaChC2N1_Membrane * 0.0
   in Membrane
50. Cluster2_N8: Ca_extracellular [extracellular] <=> Ca [cytosol]
   modifier: CaChC2N8_Membrane [Membrane]
   rate = CaChC2N8_Membrane * ((984.5756170545823*t+-0.5047140203664351)*(t>=0.000643270253167216)*(t<0.0006726054256068681)) + ((934.6379632415533*t+-0.47093171088332864)*(t>=0.0006761260644361206)*(t<0.000753591038303101))
   in Membrane
51. Cluster2_N7: Ca_extracellular [extracellular] <=> Ca [cytosol]
   modifier: CaChC2N7_Membrane [Membrane]
   rate = CaChC2N7_Membrane * 0.0
   in Membrane
52. Cluster2_N4: Ca_extracellular [extracellular] <=> Ca [cytosol]
   modifier: CaChC2N4_Membrane [Membrane]
   rate = CaChC2N4_Membrane * 0.0
   in Membrane
53. Cluster2_PQ7: Ca_extracellular [extracellular] <=> Ca [cytosol]
   modifier: CaChC2PQ7_Membrane [Membrane]
   rate = CaChC2PQ7_Membrane * 0.0
   in Membrane
54. Cluster2_N5: Ca_extracellular [extracellular] <=> Ca [cytosol]
   modifier: CaChC2N5_Membrane [Membrane]
   rate = CaChC2N5_Membrane * 0.0
   in Membrane
55. Cluster2_PQ5: Ca_extracellular [extracellular] <=> Ca [cytosol]
   modifier: CaChC2PQ5_Membrane [Membrane]
   rate = CaChC2PQ5_Membrane * 0.0
   in Membrane
56. Cluster2_N2: Ca_extracellular [extracellular] <=> Ca [cytosol]
   modifier: CaChC2N2_Membrane [Membrane]
   rate = CaChC2N2_Membrane * ((826.4812841220144*t+-0.39078198132124153)*(t>=0.0007287531466642308)*(t<0.0007905197599242417))
   in Membrane
57. Cluster2_PQ2: Ca_extracellular [extracellular] <=> Ca [cytosol]
   modifier: CaChC2PQ2_Membrane [Membrane]
   rate = CaChC2PQ2_Membrane * ((651.3441711583397*t+-0.27377264739716967)*(t>=0.00048459316821048397)*(t<0.0006930088546898008))
   in Membrane
58. Cluster2_PQ3: Ca_extracellular [extracellular] <=> Ca [cytosol]
   modifier: CaChC2PQ3_Membrane [Membrane]
   rate = CaChC2PQ3_Membrane * 0.0
   in Membrane
59. Cluster2_PQ1: Ca_extracellular [extracellular] <=> Ca [cytosol]
   modifier: CaChC2PQ1_Membrane [Membrane]
   rate = CaChC2PQ1_Membrane * ((-951.6474250702071*t+0.4879877586606653)*(t>=0.00040464768881906933)*(t<0.00045877719447377026)) + ((-183.64831017076483*t+0.1355680225568248)*(t>=0.00045899148797063716)*(t<0.0005129122062046241)) + ((396.1351931745778*t+-0.16185545157465805)*(t>=0.000513098931083093)*(t<0.0005613736802768583)) + ((746.7360278971057*t+-0.3593088752487827)*(t>=0.0005667756384437577)*(t<0.0005977975929609068)) + ((885.2396971205123*t+-0.44234483146185577)*(t>=0.0006039006896016248)*(t<0.0008162482636280568))
   in Membrane
60. Cluster2_PQ4: Ca_extracellular [extracellular] <=> Ca [cytosol]
   modifier: CaChC2PQ4_Membrane [Membrane]
   rate = CaChC2PQ4_Membrane * 0.0
   in Membrane
61. Cluster2_R1: Ca_extracellular [extracellular] <=> Ca [cytosol]
   modifier: CaChC2R1_Membrane [Membrane]
   rate = CaChC2R1_Membrane * ((650.8484265843975*t+-0.2959549292680565)*(t>=0.0005205670112665324)*(t<0.0009866319699713528))
   in Membrane
62. Cluster2_PQ6: Ca_extracellular [extracellular] <=> Ca [cytosol]
   modifier: CaChC2PQ6_Membrane [Membrane]
   rate = CaChC2PQ6_Membrane * 0.0
   in Membrane
63. Cluster2_N6: Ca_extracellular [extracellular] <=> Ca [cytosol]
   modifier: CaChC2N6_Membrane [Membrane]
   rate = CaChC2N6_Membrane * 0.0
   in Membrane

Parameters
d = 0.005 um; N = 1e+09 1; F = 96485.3 1; Ca_rest = 0.05 uM; Charge = 7.539e-05 1; h = 0.04 um; krem = 1500 s-1; beta = 0.089 um; adjust = 1 molecules.um-2; tmax = 0.0008125 s; A0 = 234730 1; sigma = 0.0001452 s
V0 = 0.122088 um3; CaM1_initial = 100 uM; CaM2_initial = 0 uM; deltAP = 0.02 s; q1 = 0 s; q2 = 0.02 s; mem1 = 1 1; mem2 = 1 1; rd = 0.06 uM; dC1PQ1 = 0.01 um; dC1PQ3 = 0.01 um; dC1PQ6 = 0.01 um
dC1PQ4 = 0.01 um; dC1PQ5 = 0.01 um; dC1PQ7 = 0.01 um; dC1PQ2 = 0.01 um; dC1N1 = 0.01 um; dC1N5 = 0.01 um; dC1R1 = 0.01 um; dC1N2 = 0.01 um; dC1N8 = 0.01 um; dC1N7 = 0.01 um; dC1N4 = 0.01 um; dC1N6 = 0.01 um
dC1N3 = 0.01 um; dC2N3 = 0.01 um; dC2N1 = 0.01 um; dC2N8 = 0.01 um; dC2N7 = 0.01 um; dC2N4 = 0.01 um; dC2PQ7 = 0.01 um; dC2N5 = 0.01 um; dC2PQ5 = 0.01 um; dC2N2 = 0.01 um; dC2PQ2 = 0.01 um; dC2PQ3 = 0.01 um
dC2PQ1 = 0.01 um; dC2PQ4 = 0.01 um; dC2R1 = 0.01 um; dC2PQ6 = 0.01 um; dC2N6 = 0.01 um; xC1N1 = 0.00262329 um; xC1N2 = 0.00789933 um; xC1N3 = -0.00948637 um; xC1N4 = -0.0162795 um; xC1N5 = -0.00691261 um; xC1N6 = -0.00143775 um; xC1N7 = -0.000955244 um
xC1N8 = -0.0155406 um; yC1N1 = 0.127118 um; yC1N2 = 0.0861571 um; yC1N3 = 0.0958551 um; yC1N4 = 0.101114 um; yC1N5 = 0.0983459 um; yC1N6 = 0.114259 um; yC1N7 = 0.120989 um; yC1N8 = 0.109708 um; yC1R1 = 0.0952595 um; xC1R1 = -0.0209071 um; xC2R1 = 0.0124009 um
yC2R1 = -0.104863 um; xC2N1 = 0.000655056 um; xC2N2 = -0.0140318 um; xC2N3 = -0.0137748 um; xC2N4 = 0.0190316 um; xC2N5 = -0.00268071 um; xC2N6 = 0.0226328 um; xC2N7 = -0.00142787 um; xC2N8 = -0.00174891 um; yC2N1 = -0.103816 um; yC2N2 = -0.0985586 um; yC2N3 = -0.118049 um
yC2N4 = -0.106887 um; yC2N5 = -0.0771784 um; yC2N6 = -0.108909 um; yC2N7 = -0.111961 um; yC2N8 = -0.10064 um; xC2PQ1 = 0.00811129 um; xC2PQ2 = -0.00532221 um; xC2PQ3 = 0.000862122 um; xC2PQ4 = 0.013766 um; xC2PQ5 = 0.0187324 um; xC2PQ6 = -0.00780647 um; xC2PQ7 = -0.0163406 um
yC2PQ1 = -0.11209 um; yC2PQ2 = -0.0893969 um; yC2PQ3 = -0.0962815 um; yC2PQ4 = -0.115305 um; yC2PQ5 = -0.113077 um; yC2PQ6 = -0.102831 um; yC2PQ7 = -0.0894873 um; xC1PQ1 = -0.00199003 um; xC1PQ2 = -0.0134729 um; xC1PQ3 = -0.00801878 um; xC1PQ4 = 0.00621602 um; xC1PQ5 = 0.0117813 um
xC1PQ6 = -0.00215566 um; xC1PQ7 = 0.0106495 um; yC1PQ1 = 0.103436 um; yC1PQ2 = 0.099027 um; yC1PQ3 = 0.11648 um; yC1PQ4 = 0.0902911 um; yC1PQ5 = 0.0951931 um; yC1PQ6 = 0.0874225 um; yC1PQ7 = 0.114267 um